SRB7 regulon
Saccharomyces cerevisiae S288C, Gene Ontology annotations (SGD)

Regulator gene: S000002716, Srb7p

Repressed targets (1):
- TUP1 (S000000680), chromatin-silencing transcriptional regulator TUP1: target of transcription corepressor activity, physical interaction, PMID 11118219
